LDH1 (SGD:S000000408)
Organism: Saccharomyces cerevisiae S288C
Type: Gene Ontology causal activity model

Annotated activities:
- LDH1 has hydrolase activity, acting on ester bonds [direct assay: PMID 21478434]
- LDH1 acts in lipid homeostasis [mutant phenotype: PMID 21478434]
- LDH1 has serine hydrolase activity [high throughput direct assay: PMID 14645503]
- LDH1 has triacylglycerol lipase activity [direct assay: PMID 21478434]
Other statements:
- LDH1 (located in endoplasmic reticulum) [high throughput direct assay: PMID 26928762]
- LDH1 (located in lipid droplet) [direct assay: PMID 21478430]